Automatic matches of the figure's words to Homo sapiens gene names (unchecked): AHR, ARNT, AHRR

Caption: Schematic illustration of the repression of the canonical AhR signaling pathway by AhRR [51]
Paper: The aryl hydrocarbon receptor: a new frontier in male reproductive system. Ghadeer Bustani, et al. Reprod Biol Endocrinol. 2025;23(NA). PMC12076877, F3
Pathway figure: Aryl hydrocarbon receptor: a new frontier in male reproductive system
